Caption: The FXR activation pathway. Conjugated and unconjugated bile acids are able to activate the FXR receptor, with the first utilising IBAT, whereas the latter can pass through the membrane. Upon activation, FXR binds together with RXR to induce the transcription of SHP, IBABP, and FGF19. The presence of SHP inhibits both the formation of the NLRP3 complex and the production of bile acids. The activation of FXR also leads to the inhibition of IBAT, the inhibition of macrophage infiltration, and the expression of tight junctions (TJs). Created in BioRender. Te velde, A. (2026) https://BioRender.com/dc6wmxt
Paper: A Review on the Molecular Dynamics of Enterotype Bacteroides 2 in Relation to Inflammatory Bowel Disease. Thuy Mi Nguyen, et al. Int J Mol Sci. 2026 Jun;27(11). PMC13256893, F4
Pathway figure: FXR activation pathway
